Tas2r118 (MGI:MGI:2681247)
Organism: Mus musculus
Type: Gene Ontology causal activity model

Annotated activities:
- Tas2r118 acts causally upstream of or within detection of chemical stimulus involved in sensory perception of bitter taste [author statement supported by traceable reference: PMID 11854532]